Variant: GNB4 mutation
KEGG variant 59345v1, Homo sapiens
Type: Loss of function
Gene: GNB4  guanine nucleotide-binding protein subunit beta-4

Variations:
- mutations; OmimVar: 610863

Networks:
- Neuroactive ligand signaling (nt06544)

Diseases:
- Charcot-Marie-Tooth disease (H00264)

References:
- Soong BW et al. Exome sequencing identifies GNB4 mutations as a cause of dominant intermediate Charcot-Marie-Tooth disease. Am J Hum Genet 92:422-30 (2013) PMID:23434117
